Cellular energy fluxes and transport routes in the context of the current review
Intracellular Energy-Transfer Networks and High-Resolution Respirometry: A Convenient Approach for Studying Their Function. Marju Puurand, et al. Int J Mol Sci. 2018 Oct;19(10):2933. PMC6213097, Figure 1

Cellular energy fluxes and transport routes in the context of the current review. In permeabilized cells cytosolic water-soluble liquid components and freely floating proteins are washed out but most of the ATPases and enzymes attached to cytoskeleton or other structures remain active. The movement of the adenine nucleotides through mitochondrial outer membrane (OMM) voltage-dependent anion channel (VDAC) may be restricted by specific protein complex (X). However, the cytosolic creatine kinase (CK) isoforms coupled with ATPase and mitochondrial CK and adenylate kinase (AK) cytosolic isoform AK1 and mitochondrial AK2 create an opportunity for energy transport without ADP and ATP free diffusion in the cytoplasm. In these energy-transfer networks ADP generated in ATPase reactions and ATP produced in mitochondria are quickly directed to CK and AK reactions. Therefore, adding CK and AK activating compounds (creatine (Cr) or AMP, respectively) is also reflected in the rate of oxidative phosphorylation (OXPHOS). In the case of the AK shuttle the AMP derived from AK (AK1) reactions in the cytoplasm enters to the IMS where AK2 converts AMP and ATP to ADP. In addition to speed up the movement of the energy-rich phosphoryl group in cytoplasm, these energy transport systems provide better feedback between ATP consumption and synthesis. Addition of pyruvate kinase (PK) and phosphoenol pyruvate (PEP) to medium traps ADP that is not attached to energy transport systems. Therefore, in the presence of PK-PEP system and without activation of the CK or AK pathway the rate of OXPHOS decreases. Hexokinase (HK) bound to VDAC directs mitochondrial ATP to glycolysis pathway and remained ADP can stimulate OXPHOS. Adenine nucleotide translocase (ANT) is situated in the inner mitochondrial membrane (IMM). IMS, mitochondrial intermembrane space.
